Dexchlorpheniramine H1-Antihistamine Action (SMP0056811, PW057732)

Organism: Homo sapiens
Category: Metabolite Pathway / Drug Action

Reactions and transport
1. Transport: Calcium [Endoplasmic Reticulum] => Calcium [Cytoplasm]; transporter: Inositol 1,4,5-trisphosphate receptor type 1 (ITPR1)
2. Histamine H1 receptor (Homo sapiens)_Gαq (Homo sapiens)_Guanosine diphosphate_Gβγ (Homo sapiens) (HRH1, GNAQ, GNB1, GNG2) => Histamine_Histamine H1 receptor (Homo sapiens) (HRH1) + Guanosine triphosphate_Gαq (Homo sapiens) (GNAQ) + Gβγ (GNB1, GNG2); in Cell Membrane
3. Water + phosphatidylinositol 4,5-bisphosphate => 1,2-diacyl-sn-glycerol + Inositol 1,4,5-trisphosphate; catalysed by 1-phosphatidylinositol 4,5-bisphosphate phosphodiesterase beta-1 (PLCB1); in Cell Membrane

Regulation
[Guanosine triphosphate:Gαq] activates (+) Phospholipase C, beta 1
Histamine activates (+) [Histamine H1 receptor:Gαq:Guanosine diphosphate:Gβγ]
1,2-Diacyl-sn-glycerol activates (+) protein kinase C beta
Inositol 1,4,5-trisphosphate activates (+) Inositol 1,4,5-trisphosphate receptor type 1 (ITPR1)
protein kinase C beta activates (+) Nuclear factor NF-kappa-B p105 subunit (NFKB1)
Calcium activates (+) protein kinase C beta
Dexchlorpheniramine inhibits (-) [Histamine:Histamine H1 receptor]

Linked pathways
Mast Cells Release Histamine via Histamine

Proteins
Gβ (GNB1, P62873); Protein kinase C beta type (PRKCB, P05771); Inositol 1,4,5-trisphosphate receptor type 1 (ITPR1, Q14643); Guanine nucleotide-binding protein G(q) subunit alpha (GNAQ, P50148); 1-phosphatidylinositol 4,5-bisphosphate phosphodiesterase beta-1 (PLCB1, Q9NQ66); Gγ (GNG2, P59768); Nuclear factor NF-kappa-B p105 subunit (NFKB1, P19838); Histamine H1 receptor (HRH1, P35367)

Metabolites
1,2-diacyl-sn-glycerol; Calcium; Dexchlorpheniramine; Guanosine diphosphate; Guanosine triphosphate; Histamine; Inositol 1,4,5-trisphosphate; Water; phosphatidylinositol 4,5-bisphosphate

Summary
Dexchlorpheniramine is a first-generation alkylamine H1-antihistamine. H1-antihistamines interfere with the agonist action of histamine at the H1 receptor and are administered to attenuate inflammatory process in order to treat conditions such as allergic rhinitis, allergic conjunctivitis, and urticaria. Reducing the activity of the NF-κB immune response transcription factor through the phospholipase C and the phosphatidylinositol (PIP2) signalling pathways also decreases antigen presentation and the expression of pro-inflammatory cytokines, cell adhesion molecules, and chemotactic factors. Furthermore, lowering calcium ion concentration leads to increased mast cell stability which reduces further histamine release. First-generation antihistamines readily cross the blood-brain barrier and cause sedation and other adverse central nervous system (CNS) effects (e.g. nervousness and insomnia). Second-generation antihistamines are more selective for H1-receptors of the peripheral nervous system (PNS) and do not cross the blood-brain barrier. Consequently, these newer drugs elicit fewer adverse drug reactions.

References
PMID 22035879, PMID 7913608, PMID 2174351, PMID 11118617, PMID 10760467, PMID 9628581, PMID 27108799, PMID 3095147, PMID 16710414, PMID 10833460, PMID 17974005